# Btk
Organism: Mus musculus
Protein name: Tyrosine-protein kinase BTK

Ligands in cell-cell communication lists:
- Fasl: listed by Ding 2016